Methionine
Gallus gallus, Comparative Toxicogenomics Database, MeSH D008715

Effects on cell and tissue processes:
- [[Sodium Selenite results in increased abundance of Selenium] which affects amino acid metabolic process] which results in increased abundance of Methionine, in Ovum (PMID 36435000)
